# T-box(Ser) regulon

Organism: Bacillus licheniformis DSM 13
Source: RegPrecise 3
Regulator type: RNA regulatory element
Size: 1 genes in 1 operons
Method: comparative genomics reconstruction; positions are relative to the first gene's start codon

Regulated operons:
Operon serS
  Element: GAAAAGCGTTGATAG... at -275 (score 132.4)
  serS (BLi00018): Seryl-tRNA synthetase (EC 6.1.1.11)

Biological process: Amino acid metabolism
Effector: Ser-tRNA
Regulator family: RF00230
Regulog: T-box(Ser) - Bacillales
